BTN3A2 (Homo sapiens): relations recorded in Comparative Toxicogenomics Database
This database curates links between chemicals and genes. Its gene-to-gene pairs are inferred by rule, often only because both genes are linked to the same chemical, so the cited papers may not show a direct effect.

BTN3A2 has its expression controlled by TGFB1 [PMID 30165855].
BTN3A2 is affected by (-)-epigallocatechin 3-gallate [PMID 22079256]; 17beta-estradiol [PMID 30165855]; 4,4'-sulfonyldiphenol [PMID 31601247]; Arsenic Trioxide [PMID 27829220]; CGP 52608 [PMID 28238834]; Copper [PMID 24690739]; Diallyl sulfide [PMID 36758788]; N(alpha)-methyl-L-tryptophan [PMID 31054353]; acetylsalicylic acid [PMID 15456535]; acrylamide [PMID 32763439]; all-trans-retinoic acid [PMID 23830798, 33167477]; aristolochic acid A [PMID 33212167]; benzo[a]pyrene [PMID 27901495]; bis(2-ethylhexyl) phthalate [PMID 31163220]; bisphenol A [PMID 22576693, 25181051]; chromium(6+) [PMID 30690063]; cisplatin [PMID 27392435]; copper(II) sulfate [PMID 19549813]; cyclosporin A [PMID 20106945, 25562108, 27989131]; diallyl disulfide [PMID 36758788]; diethylstilbestrol [PMID 36621641]; disulfiram [PMID 24690739]; diuron [PMID 35967413]; doxorubicin [PMID 29803840]; entinostat [PMID 27188386].
BTN3A2 is affected by leflunomide [PMID 28988120]; methylmercury chloride [PMID 23179753]; niclosamide [PMID 36318118]; paracetamol [PMID 21420995, 29067470]; perfluorohexanesulfonic acid [PMID 25812627]; perfluorononanoic acid [PMID 25812627]; perfluorooctanoic acid [PMID 25812627]; picoxystrobin [PMID 33512557]; potassium chromate [PMID 22079256, 22714537]; rotenone [PMID 29955902]; thimerosal [PMID 27188386]; trichostatin A [PMID 24935251]; valproic acid [PMID 23179753, 24935251, 25979313, 27188386, 28001369, 29154799]; vorinostat [PMID 27188386].
BTN3A2 is in a complex with RORA.